N,N-Didesmethyltamoxifen (Homo sapiens): relations recorded in Comparative Toxicogenomics Database

N,N-Didesmethyltamoxifen reacts with N-Desmethyltamoxifen; tamoxifen.